Reaction: H2O2 + daurichromenate = O2 + ilicicolinate B
Mass and charge balanced.

The same reaction in each source database:
- MetaCyc: grifolate + dioxygen => hydrogen peroxide + daurichromenate

Names: grifolic acid oxidocyclase
EC numbers: 1.17.3.M1
Source identifiers: MetaCyc RXN-20875
MetaNetX MNXR165122
